mitochondrial RNA-splicing endonuclease ENS2 Scer
GO-CAM causal activity model. Organism: Saccharomyces cerevisiae S288C.
Gene products: S000029698

Activities:
1. endonuclease activity, enabled by S000029698 [direct assay: PMID 7588637]
   occurs in: mitochondrion [PMID 1988456]
   part of: RNA splicing [PMID 2536592, PMID 7588637]